MNXR167923: reaction in the MetaNetX namespace

Reaction: CoA (MNXM727276) + 1,2-di-(9Z)-octadecenoyl-3-(9Z,12Z)-octadecadienoyl-sn-glycerol (MNXM734091) = (9Z,12Z)-octadecadienoyl-CoA (MNXM735506) + 1,2-di-(9Z-octadecenoyl)-sn-glycerol (MNXM741599)
Mass and charge balanced.
Compounds:
- CoA (MNXM727276; chebi:57287), C21H32N7O16P3S, charge -4, SMILES CC(C)(COP(=O)([O-])OP(=O)([O-])OC[C@H]1O[C@@H](N2C=NC3=C2N=CN=C3N)[C@H](O)[C@@H]1OP(=O)([O-])[O-])[C@@H](O)C(=O)NCCC(=O)NCCS
- 1,2-di-(9Z)-octadecenoyl-3-(9Z,12Z)-octadecadienoyl-sn-glycerol (MNXM734091; chebi:77683), C57H102O6, charge 0, SMILES CCCCC/C=C\C/C=C\CCCCCCCC(=O)OC[C@@H](COC(=O)CCCCCCC/C=C\CCCCCCCC)OC(=O)CCCCCCC/C=C\CCCCCCCC
- (9Z,12Z)-octadecadienoyl-CoA (MNXM735506; chebi:57383), C39H62N7O17P3S, charge -4, SMILES CCCCC/C=C\C/C=C\CCCCCCCC(=O)SCCNC(=O)CCNC(=O)[C@H](O)C(C)(C)COP(=O)([O-])OP(=O)([O-])OC[C@H]1O[C@@H](N2C=NC3=C2N=CN=C3N)[C@H](O)[C@@H]1OP(=O)([O-])[O-]
- 1,2-di-(9Z-octadecenoyl)-sn-glycerol (MNXM741599; chebi:52333), C39H72O5, charge 0, SMILES CCCCCCCC/C=C\CCCCCCCC(=O)OC[C@H](CO)OC(=O)CCCCCCC/C=C\CCCCCCCC

The same reaction in each source database:
- Rhea 41047: 1,2-di-(9Z-octadecenoyl)-sn-glycerol + (9Z,12Z)-octadecadienoyl-CoA = 1,2-di-(9Z)-octadecenoyl-3-(9Z,12Z)-octadecadienoyl-sn-glycerol + CoA
